UQCRC2: pathway-derived functional interactions
Reactome functional interaction network. Organism: Homo sapiens.

UQCRC2 acts on [catalysis] CYCS.
UQCRC2 is acted on by [activation] BCS1L, LETM1, TTC19.
UQCRC2 is acted on by [catalysis, same complex, shared input] MT-CYB, UQCRB, UQCRQ.
UQCRC2 is acted on by [catalysis, shared input] UQCC3.
UQCRC2 is functionally linked, without direction, to [same complex, shared input] CYC1, LONP1, UQCR10, UQCR11, UQCRC1, UQCRFS1, UQCRH.